Reaction: portulacaxanthin-II,dopaxanthin:oxygen oxidoreductase
KEGG reaction R08826

Equation:
Portulacaxanthin II + Oxygen + Dopaxanthin <=> Dopaxanthin + H2O + Dopaxanthin quinone

Compounds:
- H2O (C00001, H2O)
- Oxygen (C00007, O2)
- Dopaxanthin (C08543, C18H18N2O8)
- Portulacaxanthin II (C08565, C18H18N2O7)
- Dopaxanthin quinone (C17753, C18H16N2O8)

Substrate-product pairs:
- Dopaxanthin / Portulacaxanthin II (RC00046)
- Dopaxanthin / Dopaxanthin quinone (RC00180)

Pathways:
- Betalain biosynthesis (map00965)
- Biosynthesis of secondary metabolites (map01110)

Enzymes:
- (EC 1.14.18.-)
